Pathway figure: Metabolic pathway of arachidonic acid
Paper: Samter’s Triad: State of the Art. Sung-Dong Kim, et al. Clin Exp Otorhinolaryngol. 2018 Jun;11(2):71-80. PMC5951071, F1

Caption: Metabolic pathway of arachidonic acid. Via the cyclooxygenase (COX) pathway, prostanoids (prostaglandins [PG], prostacyclins [PGI2], and thromboxanes) are formed, whereas the lipoxygenase (LO) pathway produces leukotrienes (LT). PLA2, phospholipase A2; FLAP, 5-LO activating protein; HPETE, hydroperoxyeicosatetraenoic acid; PGG2, prostaglandin G2; LTA4, leukotriene A4; PGH2, prostaglandin H2; LTC4, leukotriene C4; LTB4, leukotriene B4; Cys-LTs, cysteinyl leukotrienes; LTD4, leukotriene D4; LTE4, leukotriene E4; TXA2, thromboxane A2; PGE2, prostaglandin E2; PGD2, prostaglandin D2; PGF2, prostaglandin F2.
